MNXR181894: aldehyde dehydrogenase [NAD(P)+]

Reaction: NADH + all-cis-8,11,14,17-icosatetraenoic acid = Palustradienal + NAD(+) + H2O
Not balanced or not checked.
Compounds:
- NADH (MNXM10; chebi:57945), C21H27N7O14P2, charge -2, SMILES NC(=O)C1=CN([C@@H]2O[C@H](COP(=O)([O-])OP(=O)([O-])OC[C@H]3O[C@@H](N4C=NC5=C4N=CN=C5N)[C@H](O)[C@@H]3O)[C@@H](O)[C@H]2O)C=CC1
- all-cis-8,11,14,17-icosatetraenoic acid (MNXM8573; chebi:71488), C20H32O2, charge 0, SMILES CC/C=C\C/C=C\C/C=C\C/C=C\CCCCCCC(=O)O
- Palustradienal (MNXM7620; chebi:81595), C20H30O, charge 0, SMILES CC(C)C1=CC2=C(CC1)[C@@]1(C)CCC[C@@](C)(C=O)[C@@H]1CC2
- NAD(+) (MNXM8; chebi:57540), C21H26N7O14P2, charge -1, SMILES NC(=O)C1=CC=C[N+]([C@@H]2O[C@H](COP(=O)([O-])OP(=O)([O-])OC[C@H]3O[C@@H](N4C=NC5=C4N=CN=C5N)[C@H](O)[C@@H]3O)[C@@H](O)[C@H]2O)=C1
- H2O (WATER; mnx:WATER), H2O, charge 0, SMILES [H]O[H]
EC numbers: 1.2.1.5 (aldehyde dehydrogenase [NAD(P)(+)])

The same reaction in each source database:
- ModelSEED rxn36583 (aldehyde dehydrogenase [NAD(P)+]; ALDEHYDE-DEHYDROGENASE-NADORNOP+-RXN.c.metaexp.CPD-8121_CPD-8716_NAD_NADH; ALDH; aldehyde:NAD(P)+ oxidoreductase): H2O + NAD + Palustradienal = NADH + eicosatetraenoate
